Kinetic measurements of one enzymatic reaction
Homo sapiens: glycine amidinotransferase (EC 2.1.4.1), GATM (P50440). Source: Substrate binding and catalysis by L-arginine:glycine amidinotransferase--a mutagenesis and crystallographic study (PMID 9266688).
  forward direction; rate law Ping Pong Bi Bi; recombinant; kcat 0.34 s^-1, concentration(unknown compound) 0.0073 mg/ml, concentration(L-Arginine) 0.001 to 0.01 M, Km(Glycine) 0.003 ± 0.001 M, Km(L-Arginine) 0.002 ± 0.0005 M, concentration(Glycine) 0.001 to 0.01 M, Vmax 7.333e-06 mol s^-1 g^-1
  forward direction
Rattus norvegicus: glycine amidinotransferase (EC 2.1.4.1).
  forward direction; rate law Michaelis-Menten; pH 7.5, 37 °C; Km(L-Arginine) 0.00921 M, concentration(L-Arginine) 0.005 to 0.015 M, Vmax 2.55e-08 mol s^-1 g^-1, concentration(Glycine) 0.008 to 0.024 M
  forward direction; rate law Competitive product inhibition; pH 7.5, 37 °C; Ki(L-Ornithine) 0.000253 ± 3.9e-05 M, concentration(L-Ornithine) 0.00167 to 0.00333 M, concentration(L-Arginine) 0.00417 to 0.0125 M

Reaction: Glycine + L-Arginine <-> L-Ornithine + Guanidinoacetate (SABIO-RK)